Data on one enzyme class from the literature (BRENDA) (part 18 of 18)
Reaction: ATP + acetyl-CoA + HCO3- = ADP + phosphate + malonyl-CoA

Enzyme: EC 6.4.1.2: acetyl-CoA carboxylase.
Names used:
- ACC2; Mus musculus, Homo sapiens, Rattus norvegicus, Amphidinium carterae [Oh 2005, Clark 2006, Clark 2007, Tong 2006, Cheng 2007, Kim 2007, Kaushik 2009, Raymer 2009, Haque 2009, Chonan 2009, Corbett 2010, Schreurs 2009, Kamata 2012a, Kamata 2012b, Bourbeau 2013, Hwang 2014, Haq 2017]
- ACC2 (isoform); Homo sapiens, Rattus norvegicus [Chonan 2010, Chonan 2011, Keil 2010]
- ACC2 (or ACACB, isoform); Homo sapiens [Bengtsson 2011]
- AccA; Homo sapiens [Vlasova 2005, Brunet 2008, Ray 2009]
- AccA (subunit alpha); Escherichia coli [Evans 2017]
- ACCalpha; Homo sapiens [Chajes 2006]
- ACCase; Streptomyces coelicolor, Escherichia coli, Triticum aestivum, Pisum sativum, Nicotiana tabacum, Arabidopsis thaliana, Brassica napus, Oryza sativa, Setaria viridis, Eleusine indica, Solanum tuberosum, Lolium rigidum, Dinebra chinensis, Alopecurus myosuroides, Klebsiella pneumoniae, Acinetobacter baumannii, Digitaria sanguinalis [Diacovich 2004, Sasaki 2004, Shukla 2004, Lee 2004, Klaus 2004, Zhang 2006, Pornprom 2006, Yu 2007, Delye 2008, Delye 2010, Petit 2010, Li 2011, Bourrellier 2010, Alves 2011, Laforest 2017]
- ACCase (the ACCase that preferentially accepts acetyl-CoA as a substrate is defined as an acetyl-CoA carboxylase (ACC)); Streptomyces coelicolor [Arabolaza 2010]
- ACCase 1; Arabidopsis thaliana [Baud 2004]
- ACCB; Homo sapiens, Acidianus brierleyi [Vlasova 2005, Chuakrut 2003b]
- ACCB (subunit); Streptomyces coelicolor [Arabolaza 2010]
- ACCB (subunit beta); Escherichia coli [Evans 2017]
- AccC; Acidianus brierleyi [Chuakrut 2003b]
- Acetyl CoA carboxylase; Homo sapiens, Rattus norvegicus [Keil 2010]
- acetyl coenzyme A carboxylase alpha; Homo sapiens [Brunet 2008]
- acetyl-CoA carboxylase; Homo sapiens, Saccharomyces cerevisiae, Escherichia coli [Kamata 2012a, Kamata 2012b, Galdieri 2012, Bourbeau 2013, Broussard 2013]
- acetyl-CoA carboxylase 1; Arabidopsis thaliana, Rattus norvegicus, Homo sapiens [Baud 2004, Ronnebaum 2008, Corbett 2010, Bengtsson 2011]
- acetyl-CoA carboxylase 2; Mus musculus, Homo sapiens, Rattus norvegicus [Oh 2005, Clark 2006, Clark 2007, Kim 2007, Corbett 2010, Bengtsson 2011]
- acetyl-CoA carboxylase A; Homo sapiens [Vlasova 2005]
- acetyl-CoA carboxylase alpha; Homo sapiens [Chajes 2006]
- acetyl-CoA carboxylase B; Homo sapiens [Vlasova 2005]
- acetyl-CoA carboxylase-2; Homo sapiens [Kaushik 2009]
- acetyl-CoA carboxylase-alpha; Capra hircus [Federica 2008]
- acetyl-CoA-carboxylase; Homo sapiens [Ray 2009]
- acetyl-CoA/propionyl-CoA carboxylase (enzyme acts on both substrates); Chloroflexus aurantiacus, Sulfuracidifex metallicus, Metallosphaera sedula [Hugler 2003]
- Acetyl-coenzyme A carboxylase; Homo sapiens, Klebsiella pneumoniae, Acinetobacter baumannii [Tong 2006, Spencer 2011, Alves 2011]
- acetyl-coenzyme-A carboxylase; Saccharomyces cerevisiae [Zhang 2004a]
- acetylCoA carboxylase; Rattus norvegicus [Gybina 2008]
- acyl coenzyme A carboxylase; Acidianus brierleyi [Chuakrut 2003b]
- acyl-CoA carboxylase; Acidianus brierleyi [Chuakrut 2003b]
- BCCP1 (ACCase subunit); Arabidopsis thaliana [Bourrellier 2010]
- BCCP1 (subunit); Arabidopsis thaliana [Li 2011]
- BCCP2 (ACCase subunit); Arabidopsis thaliana [Bourrellier 2010]
- BCCP2 (subunit); Arabidopsis thaliana [Li 2011]
- CAC1A (gene name for subunit BCCP1); Arabidopsis thaliana [Li 2011]
- CAC1B (gene name for subunit BCCP2); Arabidopsis thaliana [Li 2011]
- Hfa1p; Saccharomyces cerevisiae [Hoja 2004]
- PccB; Acidianus brierleyi [Chuakrut 2003b]

References:
[Hugler 2003] Hugler, M.; Krieger, R.S.; Jahn, M.; Fuchs, G. Characterization of acetyl-CoA/propionyl-CoA carboxylase in Metallosphaera sedula. Carboxylating enzyme in the 3-hydroxypropionate cycle for autotrophic carbon fixation (2003), Eur. J. Biochem., 270, 736-744.
[Diacovich 2004] Diacovich, L.; Mitchell, D.L.; Pham, H.; Gago, G.; Melgar, M.M.; Khosla, C.; Gramajo, H.; Tsai, S.C. Crystal structure of the beta-subunit of acyl-CoA carboxylase: structure-based engineering of substrate specificity (2004), Biochemistry, 43, 14027-14036.
[Vlasova 2005] Vlasova, T.I.; Stratton, S.L.; Wells, A.M.; Mock, N.I.; Mock, D.M. Biotin deficiency reduces expression of SLC19A3, a potential biotin transporter, in leukocytes from human blood (2005), J. Nutr., 135, 42-47.
[Sasaki 2004] Sasaki, Y.; Nagano, Y. Plant acetyl-CoA carboxylase: structure, biosynthesis, regulation, and gene manipulation for plant breeding (2004), Biosci. Biotechnol. Biochem., 68, 1175-1184.
[Baud 2004] Baud, S.; Bellec, Y.; Miquel, M.; Bellini, C.; Caboche, M.; Lepiniec, L.; Faure, J.D.; Rochat, C. Gurke and pasticcino3 mutants affected in embryo development are impaired in acetyl-CoA carboxylase (2004), EMBO Rep., 5, 515-520.
[Shukla 2004] Shukla, A.; Nycholat, C.; Subramanian, M.V.; Anderson, R.J.; Devine, M.D. Use of resistant ACCase mutants to screen for novel inhibitors against resistant and susceptible forms of ACCase from grass weeds (2004), J. Agric. Food Chem., 52, 5144-5150.
[Hoja 2004] Hoja, U.; Marthol, S.; Hofmann, J.; Stegner, S.; Schulz, R.; Meier, S.; Greiner, E.; Schweizer, E. HFA1 encoding an organelle-specific acetyl-CoA carboxylase controls mitochondrial fatty acid synthesis in Saccharomyces cerevisiae (2004), J. Biol. Chem., 279, 21779-21786.
[Lee 2004] Lee, S.S.; Jeong, W.J.; Bae, J.M.; Bang, J.W.; Liu, J.R.; Harn, C.H. Characterization of the plastid-encoded carboxyltransferase subunit (accD) gene of potato (2004), Mol. Cells, 17, 422-429.
[Klaus 2004] Klaus, D.; Ohlrogge, J.B.; Neuhaus, H.E.; Dormann, P. Increased fatty acid production in potato by engineering of acetyl-CoA carboxylase (2004), Planta, 219, 389-396.
[Zhang 2004a] Zhang, H.; Tweel, B.; Tong, L. Molecular basis for the inhibition of the carboxyltransferase domain of acetyl-coenzyme-A carboxylase by haloxyfop and diclofop (2004), Proc. Natl. Acad. Sci. USA, 101, 5910-5915.
[Oh 2005] Oh, W.; Abu-Elheiga, L.; Kordari, P.; Gu, Z.; Shaikenov, T.; Chirala, S.S.; Wakil, S.J. Glucose and fat metabolism in adipose tissue of acetyl-CoA carboxylase 2 knockout mice (2005), Proc. Natl. Acad. Sci. USA, 102, 1384-1389.
[Clark 2006] Clark, R.F.; Zhang, T.; Xin, Z.; Liu, G.; Wang, Y.; Hansen, T.M.; Wang, X.; Wang, R.; Zhang, X.; Frevert, E.U.; Camp, H.S.; Beutel, B.A.; Sham, H.L.; Gu, Y.G. Structure-activity relationships for a novel series of thiazolyl phenyl ether derivatives exhibiting potent and selective acetyl-CoA carboxylase 2 inhibitory activity (2006), Bioorg. Med. Chem. Lett., 16, 6078-6081.
[Clark 2007] Clark, R.F.; Zhang, T.; Wang, X.; Wang, R.; Zhang, X.; Camp, H.S.; Beutel, B.A.; Sham, H.L.; Gu, Y.G. Phenoxy thiazole derivatives as potent and selective acetyl-CoA carboxylase 2 inhibitors: Modulation of isozyme selectivity by incorporation of phenyl ring substituents (2007), Bioorg. Med. Chem. Lett., 17, 1961-1965.
[Chajes 2006] Chajes, V.; Cambot, M.; Moreau, K.; Lenoir, G.M.; Joulin, V. Acetyl-CoA carboxylase alpha is essential to breast cancer cell survival (2006), Cancer Res., 66, 5287-5294.
[Tong 2006] Tong, L.; Harwood, H.J. Acetyl-coenzyme A carboxylases: versatile targets for drug discovery (2006), J. Cell. Biochem., 99, 1476-1488.
[Brunet 2008] Brunet, J.; Vazquez-Martin, A.; Colomer, R.; Grana-Suarez, B.; Martin-Castillo, B.; Menendez, J.A. BRCA1 and acetyl-CoA carboxylase: The metabolic syndrome of breast cancer (2008), Mol. Carcinog., 47, 157-163.
[Zhang 2006] Zhang, X.Q.; Powles, S.B. Six amino acid substitutions in the carboxyl-transferase domain of the plastidic acetyl-CoA carboxylase gene are linked with resistance to herbicides in a Lolium rigidum population (2006), New Phytol., 172, 636-645.
[Pornprom 2006] Pornprom, T.; Mahatamnuchoke, P.; Usui, K. The role of altered acetyl-CoA carboxylase in conferring resistance to fenoxaprop-P-ethyl in Chinese sprangletop (Leptochloa chinensis (L.) Nees) (2006), Pest Manag. Sci., 62, 1109-1115.
[Yu 2007] Yu, Q.; Collavo, A.; Zheng, M.Q.; Owen, M.; Sattin, M.; Powles, S.B. Diversity of acetyl-coenzyme A carboxylase mutations in resistant Lolium populations: evaluation using clethodim (2007), Plant Physiol., 145, 547-558.
[Cheng 2007] Cheng, D.; Chu, C.H.; Chen, L.; Feder, J.N.; Mintier, G.A.; Wu, Y.; Cook, J.W.; Harpel, M.R.; Locke, G.A.; An, Y.; Tamura, J.K. Expression, purification, and characterization of human and rat acetyl coenzyme A carboxylase (ACC) isozymes (2007), Protein Expr. Purif., 51, 11-21.
[Kim 2007] Kim, K.W.; Yamane, H.; Zondlo, J.; Busby, J.; Wang, M. Expression, purification, and characterization of human acetyl-CoA carboxylase 2 (2007), Protein Expr. Purif., 53, 16-23.
[Ray 2009] Ray, H.; Suau, F.; Vincent, A.; Dalla Venezia, N. Cell cycle regulation of the BRCA1/acetyl-CoA-carboxylase complex (2009), Biochem. Biophys. Res. Commun., 378, 615-619.
[Gybina 2008] Gybina, A.A.; Prohaska, J.R. Copper deficiency results in AMP-activated protein kinase activation and acetyl-CoA carboxylase phosphorylation in rat cerebellum (2008), Brain Res., 1204, 69-76.
[Ronnebaum 2008] Ronnebaum, S.M.; Joseph, J.W.; Ilkayeva, O.; Burgess, S.C.; Lu, D.; Becker, T.C.; Sherry, A.D.; Newgard, C.B. Chronic suppression of acetyl-CoA carboxylase 1 in beta-cells impairs insulin secretion via inhibition of glucose rather than lipid metabolism (2008), J. Biol. Chem., 283, 14248-14256.
[Federica 2008] Federica, S.; Francesco, N.; Giovanna, D.M.; Carmela, S.M.; Gennaro, C.; Carmela, T.; Bianca, M. Identification of novel single nucleotide polymorphisms in promoter III of the acetyl-CoA carboxylase-{alpha} gene in goats affecting milk production traits (2008), J. Hered., 100, 386-389.
[Delye 2008] Delye, C.; Matejicek, A.; Michel, S. Cross-resistance patterns to ACCase-inhibiting herbicides conferred by mutant ACCase isoforms in Alopecurus myosuroides Huds. (black-grass), re-examined at the recommended herbicide field rate (2008), Pest Manag. Sci., 64, 1179-1186.
[Kaushik 2009] Kaushik, V.K.; Kavana, M.; Volz, J.M.; Weldon, S.C.; Hanrahan, S.; Xu, J.; Caplan, S.L.; Hubbard, B.K. Characterization of recombinant human acetyl-CoA carboxylase-2 steady-state kinetics (2009), Biochim. Biophys. Acta, 1794, 961-967.
[Raymer 2009] Raymer, B.; Kavana, M.; Price, A.; Wang, B.; Corcoran, L.; Kulathila, R.; Groarke, J.; Mann, T. Synthesis and characterization of a BODIPY-labeled derivative of Soraphen A that binds to acetyl-CoA carboxylase (2009), Bioorg. Med. Chem. Lett., 19, 2804-2807.
[Haque 2009] Haque, T.S.; Liang, N.; Golla, R.; Seethala, R.; Ma, Z.; Ewing, W.R.; Cooper, C.B.; Pelleymounter, M.A.; Poss, M.A.; Cheng, D. Potent biphenyl- and 3-phenyl pyridine-based inhibitors of acetyl-CoA carboxylase (2009), Bioorg. Med. Chem. Lett., 19, 5872-5876.
[Chonan 2009] Chonan, T.; Oi, T.; Yamamoto, D.; Yashiro, M.; Wakasugi, D.; Tanaka, H.; Ohoka-Sugita, A.; Io, F.; Koretsune, H.; Hiratate, A. (4-Piperidinyl)-piperazine: a new platform for acetyl-CoA carboxylase inhibitors (2009), Bioorg. Med. Chem. Lett., 19, 6645-6648.
[Corbett 2010] Corbett, J.W.; Freeman-Cook, K.D.; Elliott, R.; Vajdos, F.; Rajamohan, F.; Kohls, D.; Marr, E.; Zhang, H.; Tong, L.; Tu, M.; Murdande, S.; Doran, S.D.; Houser, J.A.; Song, W.; Jones, C.J.; Coffey, S.B.; Buzon, L.; Minich, M.L.; Dirico, K.J.; Tapley, S.; McPherson, R.K.; Sugarman, E.; Harwood, H.J.; Esler, W. Discovery of small molecule isozyme non-specific inhibitors of mammalian acetyl-CoA carboxylase 1 and 2 (2010), Bioorg. Med. Chem. Lett., 20, 2383-2388.
[Schreurs 2009] Schreurs, M.; van Dijk, T.H.; Gerding, A.; Havinga, R.; Reijngoud, D.J.; Kuipers, F. Soraphen, an inhibitor of the acetyl-CoA carboxylase system, improves peripheral insulin sensitivity in mice fed a high-fat diet (2009), Diabetes Obes. Metab., 11, 987-991.
[Delye 2010] Delye, C.; Michel, S.; Berard, A.; Chauvel, B.; Brunel, D.; Guillemin, J.P.; Dessaint, F.; Le Corre, V. Geographical variation in resistance to acetyl-coenzyme A carboxylase-inhibiting herbicides across the range of the arable weed Alopecurus myosuroides (black-grass) (2010), New Phytol., 186, 1005-1017.
[Petit 2010] Petit, C.; Bay, G.; Pernin, F.; Delye, C. Prevalence of cross- or multiple resistance to the acetyl-coenzyme A carboxylase inhibitors fenoxaprop, clodinafop and pinoxaden in black-grass (Alopecurus myosuroides Huds.) in France (2010), Pest Manag. Sci., 66, 168-177.
[Arabolaza 2010] Arabolaza, A.; Shillito, M.E.; Lin, T.W.; Diacovich, L.; Melgar, M.; Pham, H.; Amick, D.; Gramajo, H.; Tsai, S.C. Crystal structures and mutational analyses of acyl-CoA carboxylase beta subunit of Streptomyces coelicolor (2010), Biochemistry, 49, 7367-7376.
[Chonan 2010] Chonan, T.; Tanaka, H.; Yamamoto, D.; Yashiro, M.; Oi, T.; Wakasugi, D.; Ohoka-Sugita, A.; Io, F.; Koretsune, H.; Hiratate, A. Design and synthesis of disubstituted (4-piperidinyl)-piperazine derivatives as potent acetyl-CoA carboxylase inhibitors (2010), Bioorg. Med. Chem. Lett., 20, 3965-3968.
[Chonan 2011] Chonan, T.; Wakasugi, D.; Yamamoto, D.; Yashiro, M.; Oi, T.; Tanaka, H.; Ohoka-Sugita, A.; Io, F.; Koretsune, H.; Hiratate, A. Discovery of novel (4-piperidinyl)-piperazines as potent and orally active acetyl-CoA carboxylase 1/2 non-selective inhibitors: F-Boc and triF-Boc groups are acid-stable bioisosteres for the Boc group (2011), Bioorg. Med. Chem., 19, 1580-1593.
[Bengtsson 2011] Bengtsson, C.; Blaho, S.; Saitton, D.B.; Brickmann, K.; Broddefalk, J.; Davidsson, O.; Drmota, T.; Folmer, R.; Hallberg, K.; Hallen, S.; et al. Design of small molecule inhibitors of acetyl-CoA carboxylase 1 and 2 showing reduction of hepatic malonyl-CoA levels in vivo in obese Zucker rats (2011), Bioorg. Med. Chem., 19, 3039-3053.
[Keil 2010] Keil, S.; Mueller, M.; Zoller, G.; Haschke, G.; Schroeter, K.; Glien, M.; Ruf, S.; Focken, I.; Herling, A.W.; Schmoll, D. Identification and synthesis of novel inhibitors of acetyl-CoA carboxylase with in vitro and in vivo efficacy on fat oxidation (2010), J. Med. Chem., 53, 8679-8687.
[Spencer 2011] Spencer, C.M.; Schafer, X.L.; Moorman, N.J.; Munger, J. Human cytomegalovirus induces the activity and expression of acetyl-coenzyme A carboxylase, a fatty acid biosynthetic enzyme whose inhibition attenuates viral replication (2011), J. Virol., 85, 5814-5824.
[Li 2011] Li, X.; Ilarslan, H.; Brachova, L.; Qian, H.R.; Li, L.; Che, P.; Wurtele, E.S.; Nikolau, B.J. Reverse-genetic analysis of the two biotin-containing subunit genes of the heteromeric acetyl-coenzyme A carboxylase in Arabidopsis indicates a unidirectional functional redundancy (2011), Plant Physiol., 155, 293-314.
[Bourrellier 2010] Bourrellier, A.; Valot, B.; Guillot, A.; Ambard-Bretteville, F.; Vidal, J.; Hodges, M. Chloroplast acetyl-CoA carboxylase activity is 2-oxoglutarate-regulated by interaction of PII with the biotin carboxyl carrier subunit (2010), Proc. Natl. Acad. Sci. USA, 107, 502-507.
[Alves 2011] Alves, J.; Westling, L.; Peters, E.C.; Harris, J.L.; Trauger, J.W. Cloning, expression, and enzymatic activity of Acinetobacter baumannii and Klebsiella pneumoniae acetyl-coenzyme A carboxylases (2011), Anal. Biochem., 417, 103-111.
[Kamata 2012a] Kamata, M.; Yamashita, T.; Kina, A.; Funata, M.; Mizukami, A.; Sasaki, M.; Tani, A.; Funami, M.; Amano, N.; Fukatsu, K. Design, synthesis, and structure-activity relationships of novel spiro-piperidines as acetyl-CoA carboxylase inhibitors (2012), Bioorg. Med. Chem. Lett., 22, 3643-3647.
[Kamata 2012b] Kamata, M.; Yamashita, T.; Kina, A.; Tawada, M.; Endo, S.; Mizukami, A.; Sasaki, M.; Tani, A.; Nakano, Y.; Watanabe, Y.; Furuyama, N.; Funami, M.; Amano, N.; Fukatsu, K. Symmetrical approach of spiro-pyrazolidinediones as acetyl-CoA carboxylase inhibitors (2012), Bioorg. Med. Chem. Lett., 22, 4769-4772.
[Galdieri 2012] Galdieri, L.; Vancura, A. Acetyl-CoA carboxylase regulates global histone acetylation (2012), J. Biol. Chem., 287, 23865-23876.
[Bourbeau 2013] Bourbeau, M.P.; Siegmund, A.; Allen, J.G.; Shu, H.; Fotsch, C.; Bartberger, M.D.; Kim, K.W.; Komorowski, R.; Graham, M.; Busby, J.; Wang, M.; Meyer, J.; Xu, Y.; Salyers, K.; Fielden, M.; Veniant, M.M.; Gu, W. Piperazine oxadiazole inhibitors of acetyl-CoA carboxylase (2013), J. Med. Chem., 56, 10132-10141.
[Broussard 2013] Broussard, T.C.; Kobe, M.J.; Pakhomova, S.; Neau, D.B.; Price, A.E.; Champion, T.S.; Waldrop, G.L. The three-dimensional structure of the biotin carboxylase-biotin carboxyl carrier protein complex of E. coli acetyl-CoA carboxylase (2013), Structure, 21, 650-657.
[Hwang 2014] Hwang, I.W.; Makishima, Y.; Kato, T.; Park, S.; Terzic, A.; Park, E.Y. Human acetyl-CoA carboxylase 2 expressed in silkworm Bombyx mori exhibits posttranslational biotinylation and phosphorylation (2014), Appl. Microbiol. Biotechnol., 98, 8201-8209 .
[Evans 2017] Evans, A.; Ribble, W.; Schexnaydre, E.; Waldrop, G.L. Acetyl-CoA carboxylase from Escherichia coli exhibits a pronounced hysteresis when inhibited by palmitoyl-acyl carrier protein (2017), Arch. Biochem. Biophys., 636, 100-109 .
[Chuakrut 2003b] Chuakrut, S.; Arai, H.; Ishii, M.; Igarashi, Y. Characterization of a bifunctional archaeal acyl coenzyme A carboxylase (2003), J. Bacteriol., 185, 938-947 .
[Haq 2017] Haq, S.; Bachvaroff, T.; Place, A. Characterization of acetyl-CoA carboxylases in the basal dinoflagellate Amphidinium carterae (2017), Mar. Drugs, 15, e149 .
[Laforest 2017] Laforest, M.; Soufiane, B.; Simard, M.J.; Obeid, K.; Page, E.; Nurse, R.E. Acetyl-CoA carboxylase overexpression in herbicide-resistant large crabgrass (Digitaria sanguinalis) (2017), Pest Manag. Sci., 73, 2227-2235 .